Organism: Homo sapiens
Source: UniProt location, location

Members (4):
- ARL8B, KIF5B, LAMP1, NKG7

Category: Cytolytic granule membrane